Dhcr24 (MGI:MGI:1922004)
Organism: Mus musculus
Type: Gene Ontology causal activity model

Annotated activities:
- Dhcr24 acts causally upstream of or within plasminogen activation (occurs in brain; input Plg) [mutant phenotype: PMID 16407971]
- Dhcr24 acts causally upstream of or within cholesterol biosynthetic process (occurs in brain) [mutant phenotype: PMID 16321981]
- Dhcr24 acts causally upstream of or within intracellular protein localization (occurs in fibroblast; primary input Cav1) [mutant phenotype: PMID 16513830]
- Dhcr24 acts causally upstream of or within tissue development (results in development of fat pad) [mutant phenotype: PMID 14684813]
- Dhcr24 acts causally upstream of or within sterol metabolic process [mutant phenotype: PMID 14684813]
- Dhcr24 acts causally upstream of or within membrane organization (occurs in brain) [mutant phenotype: PMID 16407971]
- Dhcr24 acts causally upstream of or within cholesterol biosynthetic process (occurs in fibroblast) [mutant phenotype: PMID 16513830]
- Dhcr24 acts causally upstream of or within tissue development (results in development of subcutaneous adipose tissue) [mutant phenotype: PMID 14684813]
- Dhcr24 acts causally upstream of or within cholesterol biosynthetic process [sequence orthology: PMID 11519011]
- Dhcr24 acts causally upstream of or within intracellular protein localization (occurs in fibroblast; primary input Insr) [mutant phenotype: PMID 16513830]
- Dhcr24 acts causally upstream of or within intracellular protein localization (occurs in brain; primary input Plg) [mutant phenotype: PMID 16407971]
- Dhcr24 acts causally upstream of or within male genitalia development (results in development of testis) [mutant phenotype: PMID 14684813]
- Dhcr24 acts causally upstream of or within cholesterol metabolic process (occurs in brain) [mutant phenotype: PMID 16407971]
- Dhcr24 acts causally upstream of or within amyloid precursor protein catabolic process (occurs in brain) [mutant phenotype: PMID 16407971]
- Dhcr24 has oxidoreductase activity, acting on the CH-CH group of donors, NAD or NADP as acceptor [sequence orthology: PMID 11519011]